GATA2: innate immunity interactions
Curated in InnateDB. Organism: Homo sapiens.

GATA2 physically associates with CCR3 gene (physical association). chromatin immunoprecipitation assay, T cell, T-lymphocyte cell line, PMID 23636060
GATA2 physically associates with FCER1A promoter (physical association). chromatin immunoprecipitation assay, mast cell, peripheral blood, PMID 24639354
GATA2 physically associates with MS4A2 promoter (physical association). chromatin immunoprecipitation assay, mast cell, peripheral blood, PMID 24639354
GATA2 physically associates with SMAD4 (physical association). coimmunoprecipitation, epithelial cell, embryonic kidney cell line, PMID 21988832
GATA2 physically associates with the FCER1A promoter (physical association). chromatin immunoprecipitation assay, mast cell, leukemia cell line, PMID 24639354
GATA2 physically associates with the MS4A2 promoter (physical association). chromatin immunoprecipitation assay, mast cell, leukemia cell line, PMID 24639354